Pathway figure: Mechanism through which HSPA4 promotes BRSV entry
Paper: HSPA4 Enhances BRSV Entry via Clathrin-Mediated Endocytosis Through Regulating the PI3K–Akt Signaling Pathway and ATPase Activity of HSC70. Yang Liu, et al. Viruses. 2024 Nov;16(11). PMC11598967, F8
Automatic matches of the figure's words to Homo sapiens gene names (unchecked): PIK3CA, PIK3CB, PIK3CD, PIK3CG, PIK3R3, PIK3R4, PIK3R5, PIK3R6, PIK3R1, PIK3R2, AKT1, AKT2, AKT3, HSPA4, HSPA8, CLTA, CLTB, CLTC, WDTC1, ATP8A2

Caption: Model of mechanism through which HSPA4 promotes BRSV entry. The activation of the PI3K–Akt signaling pathway by HSPA4 upregulates CHC expression, thereby boosting clathrin-mediated endocytosis and promoting BRSV entry. Additionally, HSPA4 strengthens HSC70 ATPase activity to enhance the combination of ATP and HSC70, leading to the release of clathrin and improving the efficiency of clathrin-mediated endocytosis, further enhancing BRSV entry
